Transport systems of one family in the Transporter Classification Database (Putative transport proteins).

Uncharacterized protein of 172 aas and 5 TMSs.
  Example: UP of Candidatus Saccharibacteria bacterium
  Protein: AKM80757.1 - membrane protein of unknown function - Candidatus Saccharibacteria bacterium GW2011_GWC2_44_17 - 5 TMS

Uncharacterized protein of 128 aas and 4 TMSs in a 2 + 2 arrangement.
  Example: UP of Chlamydia trachomatis
  Protein: CRH94359.1 - Uncharacterised protein - Chlamydia trachomatis - 4 TMS

Uncharacterized protein of 152 aas and 5 TMSs.
  Example: UP of Streptococcus ictaluri
  Protein: WP_008087228.1 - hypothetical protein - Streptococcus ictaluri - 5 TMS

Uncharacterized protein of 123 aas and 4 TMSs in a 2 + 2 arrangement.
  Example: UP of Candidatus Saccharibacteria bacterium
  Protein: PLS80628.1 - hypothetical protein CYG49_04690 - Candidatus Saccharibacteria bacterium - 4 TMS

This is The Uncharacterized Bacterial Protein-12 (UBP12) Family (TC 9.B.266).